A drug

Properties:
  Formula: C30H24N4O8
  Exact mass: 568.1594
  Mol weight: 568.53

Efficacy:
  Antihypertensive, Angiotensin II receptor antagonist

Diseases:
  Hypertension

Targets:
  AGTR1

Pathways of the targets:
  Neuroactive ligand-receptor interaction (hsa04080)
  Adrenergic signaling in cardiomyocytes (hsa04261)
  Vascular smooth muscle contraction (hsa04270)
  Renin-angiotensin system (hsa04614)

Class:
  Cardiovascular agent
  DG01925  Renin-angiotensin system inhibitor
  DG01495  Angiotensin II receptor antagonist
  DG03231  Antihypertensive
  DG01495  Angiotensin II receptor antagonist

The drug described above: Azilsartan medoxomil (USAN)
KEGG drug D08067

Classification:
  Anatomical Therapeutic Chemical (ATC) classification > C CARDIOVASCULAR SYSTEM > C09 AGENTS ACTING ON THE RENIN-ANGIOTENSIN SYSTEM > C09C ANGIOTENSIN II RECEPTOR BLOCKERS (ARBs), PLAIN > C09CA Angiotensin II receptor blockers (ARBs), plain > C09CA09 Azilsartan medoxomil
  Drug groups > Cardiovascular agent > DG01925  Renin-angiotensin system inhibitor > DG01495  Angiotensin II receptor antagonist > DG00351  Azilsartan
  Drug groups > Cardiovascular agent > DG03231  Antihypertensive > DG01495  Angiotensin II receptor antagonist > DG00351  Azilsartan
  Target-based classification of drugs > G Protein-coupled receptors > Rhodopsin family > Angiotensin > AGTR1

Comment:
  ATC code: C09CA09
  Chemical structure group: DG00351
  Product (DG00351): D08864<JP> D08865<US>
  Product (mixture): D10589<US>

Cross-references:
  CAS: 863031-21-4
  PubChem: 124490300
  ChEBI: 68845
  LigandBox: D08067
